Proteomic Analysis Implicates Dominant Alterations of RNA Metabolism and the Proteasome Pathway in the Cellular Response to Carbon-Ion Irradiation
Proteomic Analysis Implicates Dominant Alterations of RNA Metabolism and the Proteasome Pathway in the Cellular Response to Carbon-Ion Irradiation. Yu Wang, et al. PLoS One. 2016;11(10):e0163896. PMC5053480, Fig 4

. Network analysis of differentially expressed proteins with changes of 2.0-fold or greater in irradiated by 0.2 Gy of carbon-ion radiation with an LET of 12.6 keV/μm.

Possible Homo sapiens genes, matched automatically to the figure's text: RBM8A, APRT, CETN3, MB, ATP1A2, POSTN, PVALB, TBCA, NME2, LASP1, FGB, COL1A1, TRA2B, NAA38, FN1, SERBP1, ZRANB2, CRABP1, MDH2, COMP, SRSF3, COL12A1, MYL1, CALU, MTAP, FMOD
